Relations of Homo sapiens STK38L in HumanCyc, through Pathway Commons
These relations were computed from reaction records, so a cited paper may support only one of the underlying steps.

STK38L catalyses a step that follows the step catalysed by OGA [PMID 11788610].